arsenate detoxification III

Organisms with evidence: Saccharomyces cerevisiae, Chlamydomonas reinhardtii, Homo sapiens
Source: MetaCyc
The source copy stores no step order; order and directions below are inferred from shared metabolites.

Identifier: PWY-8263
Pathway class: Arsenate Detoxification
Expected taxonomic range: Archaea; Pseudomonadota; Bacillota
Key reactions: cytoplasmic arsenate reductase

Reactions in order:
1. arsenate + glutathione + a reduced glutaredoxin + 2 H+ => arsenous acid + a [glutaredoxin]-glutathione dithiol + H2O (EC 1.20.4.1; RXN-982)
   enzyme: cytoplasmic arsenate reductase [Saccharomyces cerevisiae], encoded by ACR2 (YPR200C); inhibited by arsenite
   enzyme: cytoplasmic arsenate reductase [Chlamydomonas reinhardtii], encoded by Cre07.g352550.t1.1, Cre01.g024850.t1.2 (A8HQ36)
   enzyme: cytoplasmic arsenate reductase [Homo sapiens], encoded by GSTO1 (P78417)
2. arsenous acid [out] <=> arsenous acid (TRANS-RXN0-551)
   enzyme: GLUT1 glucose transporter, gene not recorded

Genes (4): ACR2, Cre07.g352550.t1, GSTO1, Cre01.g024850.t1.2
